β-carotene biosynthesis

Organisms with evidence: Lactuca sativa romaine, Xanthophyllomyces dendrorhous, Solanum tuberosum, Solanum lycopersicum, Pantoea ananatis, Narcissus pseudonarcissus, Carica papaya, Capsicum annuum, Panicum virgatum, Chlamydomonas reinhardtii, Arabidopsis thaliana
Source: PlantCyc 17.0

Identifier: PWY-5943
Pathway class: C40 Carotenoid Biosynthesis
Part of: superpathway of carotenoid biosynthesis in plants; β-carotene biosynthesis (engineered)
Linked pathways: β-carotene -> canthaxanthin biosynthesis -> astaxanthin biosynthesis (bacteria, fungi, algae)
Expected taxonomic range: Fungi; Chlorophyta; Rhodophyta; Viridiplantae; Bacteria
References: PMID 2254247, 19887502, 7173082, 16801954, 8837512, 15012246, 10205893

Summary:
General information: Carotenoids with cyclic ends are integral constituents of plants, algae and cyanobacteria photosynthetic reaction centers. Animals, including humans, cannot synthesize carotenoids, although they are an essential source of retinoids and vitamin A. These isoprenoids pigments are lipid-soluble and are involved in a variety of functions including: protection against photooxidative stress through energy-dissipation of excess light absorbed by the antenna pigments; light-harvest for photosynthesis; the prominent lutein, as well as zeaxanthin, are involved in the reduction of cataract and macular degeneration; others are exploited as coloring agents in flowers and fruits to attract pollinators (and in industry as food colorant) and agents of seed dispersal; finally they are precursors for the plant growth hormone abscisic acid and vitamin A (for a succinct review of the applications of carotenoids, see [PMID 15012246]). Carotenoids are C40 isoprenoids which consist of eight isoprene units and can be divided in two major groups: carotene and xanthophylls. Carotenes are linear or cyclized hydrocarbons such as lycopene, α-carotene and β-carotene. Xanthophylls are oxygenated derivatives (epoxy, keto or hydroxyl groups) of carotenes; for example: lutein, zeaxanthin. The carotenoid composition varies from species to species; the concentration and composition of xanthophylls are affected by light intensity and the accumulation of specific carotenoids in fruit and flower chromoplasts is a highly, developmentally regulated process [PMID 12232210, 8485401]. Important carotenoids variations are observed during fruit ripening (for review, see [PMID 10205893]). Higher plant chloroplasts typically accumulate lutein, β-carotene, violaxanthin and neoxanthin in the thylakoid membrane-bound photosystems [PMID 1885603]. β-Carotene is generally found in the reaction center where it plays a critical photoprotective role by quenching triplet chlorophyll and singlet oxygen, and can undergo rapid degradation during photooxidation. Adjacent to the reaction centers, in the core complex proteins, β-carotene and lutein can be found [PMID 1885603, 8444169]. Finally, the surrounding antenna complexes contain xanthophylls (lutein, violaxanthin and neoxanthin) [PMID 1885603, 8444169]. In the chromoplasts of ripening fruits and flower petals, and in the chloroplasts of senescing leaves, the carotenoids are found in membranes or in oil bodies or other structures within the stroma. This pathway: An important branch-point in the biosynthesis of carotenoids lies in the cyclization of the linear, pink all-trans-lycopene into carotenes with all-β-, all-ε- or mixed β and ε rings. The cyclization reactions are catalyzed by lycopene β- or ε-cyclases. These cyclases all share a conserved amino acid sequence signature and bind dinucleotides such as FAD and NADP [PMID 8837512], but otherwise share little resemblance. A single cyclization performed by a lycopene β-cyclase adds a β ring at one end, resulting in γ-carotene. A second cyclization at the other end produces all-trans-β-carotene.

Reaction steps:
1. all-trans-lycopene => γ-carotene (EC 5.5.1.19; RXN1F-150)
   enzyme: lycopene β cyclase [Narcissus pseudonarcissus], encoded by LCY1; evidence: PMID 1894603, 9288918, 10634784. Note: The carotenoid biosynthetic enzymes of Narcissus pseudonarcissus are more abundant in the chromoplasts than in the chloroplasts. The lycopene cyclase reaction was investigated in Narcissus pseudonarcissus chromoplast membranes. At the time it was not known that (EC 5.2.1.13, prolycopene isomerase) and EC 5.5.1.19, lycopene β-cyclase are different entities, and the two reactions were studied together, using prolycopene as substrate. The reaction was completely dependent on NADPH, and the authors speculated that the requirement is due to the isomerization reaction, which consis of an intramolecular redox reaction (reduction of the cis double bond, rotation, reoxidation, and trans double bond formation). A cDNA encoding the the cyclase was eventually cloned (under SP6 promoter control), and the clone was used for in vitro transcription and translation. The recombinant protein was imported into isolated pea chloroplasts, resulting in truncation by 8kD, and its localization was studied. Even though the protein is known to depend on membrane association for enzymatic activity, the recombinant protein did not assemble to membranes upon import, and remained in a soluble state in the stroma. The enzyme did show a higher association competence to thylakoid membrane after they were treated with a proteinase, suggesting the presence of thylakoidal inhibitory proteins. The protein formed high molecular-mass complexes upon import, which were partially dissociated upon addition of ATP. In a later study, the gene was cloned into rice, as part of engineering an all-trans-β-carotene synthetic pathway into the rice endosperm (the resulting strain known as Golden Rice).
   enzyme: trans lycopene β- cyclase [Solanum lycopersicum], encoded by CrtL-b; evidence: PMID 8624411, 10205893. Note: The lycopene β-cyclase found in tomato is encoded by the CrtL-b gene which was isolated from tomato leaves. The gene was recombinantly expressed in Escherichia coli and shown to encode a protein able to add a β ring at each end of all-trans-lycopene to form all-trans-β-carotene (and the intermediate: γ-carotene). Additionally, the enzyme was shown to catalyze the formation of β-zeacarotene from all-trans neurosporene. When the gene was coexpressed in Escherichia coli with constructs containing the tomato gene CrtL-e encoding the lycopene ε-cyclase, variable amounts (depending on the constructs used) of α-carotene were obtained, showing that the same lycopene β-cyclase could be used in the formation of β-carotene and α-carotene.
   enzyme: lycopene β cyclase [Arabidopsis thaliana], encoded by LYC (AT3G10230); evidence: PMID 8837512. Note: Encodes a protein with lycopene β-cyclase activity. This enzyme uses the linear, symmetrical lycopene as substrate. The enzyme introduces a ring at both ends of lycopene to form the bicyclic β-carotene (via the formation of the intermediate γ-carotene). The LYC gene from Arabidopsis was recombinantly expressed in engineered E. coli strains modified to produced neurosporene or lycopene. In the former, the gene product led to the formation of β-zeacarotene, whilst in the latter case, it led to the formation of β-carotene with no detectable γ-intermediate.
2. γ-carotene => β-carotene (EC 5.5.1.19; RXN1F-151)
   enzyme: lycopene β cyclase [Narcissus pseudonarcissus], encoded by LCY1; evidence: PMID 1894603, 9288918, 10634784. Note: The carotenoid biosynthetic enzymes of Narcissus pseudonarcissus are more abundant in the chromoplasts than in the chloroplasts. The lycopene cyclase reaction was investigated in Narcissus pseudonarcissus chromoplast membranes. At the time it was not known that (EC 5.2.1.13, prolycopene isomerase) and EC 5.5.1.19, lycopene β-cyclase are different entities, and the two reactions were studied together, using prolycopene as substrate. The reaction was completely dependent on NADPH, and the authors speculated that the requirement is due to the isomerization reaction, which consis of an intramolecular redox reaction (reduction of the cis double bond, rotation, reoxidation, and trans double bond formation). A cDNA encoding the the cyclase was eventually cloned (under SP6 promoter control), and the clone was used for in vitro transcription and translation. The recombinant protein was imported into isolated pea chloroplasts, resulting in truncation by 8kD, and its localization was studied. Even though the protein is known to depend on membrane association for enzymatic activity, the recombinant protein did not assemble to membranes upon import, and remained in a soluble state in the stroma. The enzyme did show a higher association competence to thylakoid membrane after they were treated with a proteinase, suggesting the presence of thylakoidal inhibitory proteins. The protein formed high molecular-mass complexes upon import, which were partially dissociated upon addition of ATP. In a later study, the gene was cloned into rice, as part of engineering an all-trans-β-carotene synthetic pathway into the rice endosperm (the resulting strain known as Golden Rice).
   enzyme: γ-carotene β- cyclase [Solanum lycopersicum], encoded by CrtL-b; evidence: PMID 8624411, 10205893. Note: The lycopene β-cyclase found in tomato is encoded by the CrtL-b gene which was isolated from tomato leaves. The gene was recombinantly expressed in Escherichia coli and shown to encode a protein able to add a β ring at each end of all-trans-lycopene to form all-trans-β-carotene (and the intermediate: γ-carotene). Additionally, the enzyme was shown to catalyze the formation of β-zeacarotene from all-trans neurosporene. When the gene was coexpressed in Escherichia coli with constructs containing the tomato gene CrtL-e encoding the lycopene ε-cyclase, variable amounts (depending on the constructs used) of α-carotene were obtained, showing that the same lycopene β-cyclase could be used in the formation of β-carotene and α-carotene.

Genes (3): LCY1, CrtL-b, LYC
